gentiodelphin biosynthesis

Source: MetaCyc pathway diagram

Processes:
1. UDP-α-D-glucose + delphinidin-3-O-β-D-glucoside => delphinidin 3,5-di-O-β-D-glucoside + UDP
   catalysed by: anthocyanidin 5-O-glucosyltransferase; UDP-D-glucose:delphinidin-3-O-β-D-glucoside 5-O-glucosyltransferase [multifunctional] (inhibited by p-chloromercuribenzoate)
2. delphinidin 3,5-di-O-β-D-glucoside + UDP-α-D-glucose => UDP + H+ + delphinidin 3,3',5-tri-O-β-D-glucoside
   catalysed by: anthocyanin 3'-glucosyltransferase (needs or is activated by Co2+, Al3+) (inhibited by UDP)
3. trans-caffeoyl-CoA + delphinidin 3,3',5-tri-O-β-D-glucoside => delphinidin 3-O-glucosyl-5-O-(caffeoylglucoside-3'-O-glucoside) + coenzyme A
   catalysed by: anthocyanin 5-(6'''-hydroxycinnamoyltransferase) (needs or is activated by Mn2+, Zn2+) (inhibited by p-chloromercuribenzoate)
4. trans-caffeoyl-CoA + delphinidin 3,5-di-O-β-D-glucoside => delphinidin 3-O-glucosyl-5-O-caffeoylglucoside + coenzyme A
   catalysed by: anthocyanin 5-(6'''-hydroxycinnamoyltransferase) (needs or is activated by Zn2+, Mn2+) (inhibited by p-chloromercuribenzoate)
5. delphinidin 3-O-glucosyl-5-O-caffeoylglucoside + UDP-α-D-glucose => delphinidin 3-O-glucosyl-5-O-(caffeoylglucoside-3'-O-glucoside) + H+ + UDP
   catalysed by: anthocyanin 3'-glucosyltransferase (needs or is activated by Al3+, Co2+) (inhibited by UDP)
6. delphinidin 3-O-glucosyl-5-O-(caffeoylglucoside-3'-O-glucoside) + trans-caffeoyl-CoA => coenzyme A + gentiodelphin
   catalysed by: anthocyanin 5-(6'''-hydroxycinnamoyltransferase)

Identifier: PWY-5307
